# (2S)-2-Phospholactate
KEGG compound C19156

[Properties]
* Formula: C3H7O6P
* Exact mass: 169.9980
* Mol weight: 170.06

[Reactions]
* (2S)-2-Phospholactate + GTP <=> (2S)-Lactyl-2-diphospho-5'-guanosine + Diphosphate (R09397, EC 2.7.7.68)

[Pathways]
* Methane metabolism (map00680)
* Metabolic pathways (map01100)
* Microbial metabolism in diverse environments (map01120)
* Biosynthesis of cofactors (map01240)

[Modules]
* F420 biosynthesis, archaea (M00378)

[Cross-references]
* PubChem: 124489828
* ChEBI: 45013
* PDB-CCD: PEQ[PDBj]
